APOE: innate immunity interactions
Curated in InnateDB. Organism: Homo sapiens.

Complex of 103 interactors (physical association). anti bait coimmunoprecipitation, peripheral blood, PMID 22278372
LGALS9 interacts with APOE (physical association). pull down, serum, PMID 18263896